Pathway figure: Research Priorities for Heart Failure with Preserved Ejection Fraction: National Heart, Lung, and Blood Institute Working Group Summary
Paper: Research Priorities for Heart Failure with Preserved Ejection Fraction: National Heart, Lung, and Blood Institute Working Group Summary. Sanjiv J. Shah, et al. Circulation. ;141(12):1001-1026. PMC7101072, F1
Possible Homo sapiens genes, matched automatically to the figure's text: NPPA, NPPB, COPD, AN

Caption: Proposed Molecular Mechanisms Underlying HFpEF(A) Comorbidites are common in HFpEF and are thought to lead to systemic inflammation which results in microvascular inflammation, widespread endothelial dysfunction (in multiple organs), and coronary microvascular dysfunction, leading to abnormal systolic and diastolic cardiac mechanics, and poor cardiac reserve. Systemic inflammation also leads to the activation of monocytes and macrophages, which release pro-fibrotic cytokines including IL-10 and TGF-beta, thereby promoting interstitial organ fibrosis, which in the heart increases passive myocardial stiffness. (B) Several factors promote a relative natriuretic peptide deficiency state in HFpEF, including obesity, sedentary lifestyle, African ancestry, insulin resistance, increased androgenicity in women, genetic variation in the NPPA and NPPB genes, and a lower amount of wall stress for the severity of heart failure (compared to HFrEF). (C) Natriuretic peptides are active in adipose tissue, where the relative ratio of the NPRA to NPRC receptors are important in dictating whether beneficial natriuretic peptide effects are possible. With increased NPRA, there is increased cGMP and PKG production, leading to lipolysis and the brown-fat thermogenic program. With increased NPRC, these beneficial effects are minimized, as there is increased natriuretic peptide breakdown. (D) Mechanical and metabolic stressors on the cardiomyocyte lead to T-tubule disruption and abnormal calcium handling within the cardiomyocyte, which leads to intracellular calcium overload and inefficient myocardial contraction and relaxation. (E) Natriuretic peptides act through a receptor guanylate cyclase pathway that results in the creation of cGMP and stimulation of PKG, which has a variety of beneficial effects in the heart and multiple other organs. There is also an intracellular, soluble guanylate cyclase, that is stimulated by nitric oxide, which also leads to increased cGMP and activation of PKG. PDE5 results in the breakdown of the NO-based cGMP pool whereas PDE9 results in the breakdown of the natriuretic peptide-based cGMP pool. (F) Multiple mechanisms present in HFpEF can result in stiffening of titin, the major molecular spring within the cardiomyocyte, thereby leading to increased cardiomyocyte (and subsequently cardiac chamber) passive stiffness. Because of insufficient natriuretic peptides and nitric oxide, PKG is reduced in HFpEF, which leads to hypophosphorylation of key sites within titin and increases its stiffness. ERK-2 (stimulated by increased cardiomyocyte stretch), PKA (stimulated by sympathetic stimulation), CaMKII (stimulated by reactive oxygen species), and PKCα (stimulated by endothelin-1 and angiotensin-II) all can have deleterious pro-stiffening effects on titin. (G) While endothelium-derived NO is reduced in HFpEF, inducible NO synthase (iNOS), which is activated by systemic inflammation, is upregulated and could be a pathogenic factor leading to HFpEF. In a recent study that utilized a novel 2-hit mouse model of HFpEF (Nω-nitro-L-arginine methyl ester [L-NAME, which induces hypertension] + high fat diet [obesity]), iNOS was upregulated, which resulted in S-nitrosylation (nitrosative stress) of the endonuclease inositol-requiring protein 1α (IRE1α), leading to defective splicing of an unfolded protein response effector (the spliced form of X-box-binding protein 1 [XBP1s]). XBP1s, in turn, was reduced in both the rodent HFpEF model and also in myocardial samples from patients with HFpEF, leading to increased levels of unfolded proteins within the cardiomyocytes, which are thought to interfere in normal cardiomyocyte function.
